Participants:
- (E)-3-diazocoumarate: CHEBI:229673; formula C9H6N2O3, charge 0; SMILES N=[N+]=C1C=C(/C=C/C(=O)[O-])C=CC1=O
- NADH [NADH(2−)]: CHEBI:57945; formula C21H27N7O14P2, charge -2; SMILES NC(=O)C1=CN([C@@H]2O[C@H](COP(=O)([O-])OP(=O)([O-])OC[C@H]3O[C@@H](n4cnc5c(N)ncnc54)[C@H](O)[C@@H]3O)[C@@H](O)[C@H]2O)C=CC1
- N2 [dinitrogen]: CHEBI:17997; formula N2, charge 0; SMILES N#N
- (E)-4-coumarate [trans-4-coumarate]: CHEBI:12876; formula C9H7O3, charge -1; SMILES O=C([O-])/C=C/c1ccc(O)cc1
- NAD(+) [NAD(1−)]: CHEBI:57540; formula C21H26N7O14P2, charge -1; SMILES NC(=O)c1ccc[n+]([C@@H]2O[C@H](COP(=O)([O-])OP(=O)([O-])OC[C@H]3O[C@@H](n4cnc5c(N)ncnc54)[C@H](O)[C@@H]3O)[C@@H](O)[C@H]2O)c1
Reaction SMILES (left to right): N=[N+]=C1C=C(/C=C/C(=O)[O-])C=CC1=O.NC(=O)C1=CN([C@@H]2O[C@H](COP(=O)([O-])OP(=O)([O-])OC[C@H]3O[C@@H](N4C=NC5=C4N=CN=C5N)[C@H](O)[C@@H]3O)[C@@H](O)[C@H]2O)C=CC1>>N#N.O=C([O-])/C=C/C1=CC=C(O)C=C1.NC(=O)C1=CC=C[N+]([C@@H]2O[C@H](COP(=O)([O-])OP(=O)([O-])OC[C@H]3O[C@@H](N4C=NC5=C4N=CN=C5N)[C@H](O)[C@@H]3O)[C@@H](O)[C@H]2O)=C1
Status: approved, chemically balanced.

Enzymes curated in Swiss-Prot (1 proteins, 1 organisms):
- Streptomyces sp: avaA7, 3-diazoavenalumate denitrifying reductase (P0DXD9; experimental; PMID:36115045)

Literature: PMID:36115045

These participants make up RHEA:79971: (E)-3-diazocoumarate + NADH = N2 + (E)-4-coumarate + NAD(+)
Cross-references: MetaCyc RXN-24104
